uncharacterized protein
KEGG ortholog K07502
Symbol: yprB

Functional classification:
- KEGG Orthology (KO) > Not Included in Pathway or Brite > Poorly characterized > Function unknown

Genes in model organisms:
- Bacillus subtilis subsp. subtilis 168: yprB

Cross-references:
- COG: COG3359

References:
- Manthei KA et al. Structural and biochemical characterization of the mitomycin C repair exonuclease MrfB. Nucleic Acids Res 52:6347-6359 (2024) doi:10.1093/nar/gkae308
